PLEKHO2
Organism: Homo sapiens
Identifier: Q8TD55
Protein name: Pleckstrin homology domain-containing family O member 2

Regulation collected from pathway and interaction resources:
ATM (Serine-protein kinase ATM) acts on PLEKHO2 [SPIKE; PMID 17525332]

Intercellular roles and location: ecm, intracellular